Possible Homo sapiens genes, matched automatically to the figure's text: TLR1, TLR2, TLR6, TLR4, TLR5, TLR9, TLR3, MYD88, IRF7, IRF3, IL10

Caption: Immunostimulants regulating adaptive immune responses by activating TLRs. Membrane-associated TLRs 1, 2, 4, 5, and 6, as well as endosomal membrane-type TLRs 3 and 9, form either homologous or heterodimeric complexes upon interaction with specific pathogen-associated molecular patterns (PAMPs). With the exception of TLR3, which operates through the TRIF signaling pathway, the majority of these receptors activate downstream immune responses via the MyD88 pathway. The engagement of PAMPs leads to the enhancement of antigen presentation by stimulating the corresponding TLRs and their associated signaling pathways, resulting in the production of interferons, cytokines, and chemokines, thereby ultimately bolstering the adaptive immune response
Paper: Advances in protein subunit vaccines against H1N1/09 influenza. Yu Zhang, et al. Front Immunol. 2024;15(NA). PMC11621219, F4
Pathway figure: Immunostimulants regulating adaptive immune responses by activating TLRs
